BMP3 signaling leading to bone formation inhibition (Human)
GO-CAM causal activity model. Organism: Homo sapiens.

Steps, upstream to downstream:
1. cytokine activity, enabled by BMP3 [biological aspect of ancestor: GO_REF:0000033]
   input: ACVR2B [PMID 17924656]
   occurs in: extracellular region [GO_REF:0000033]
   part of: negative regulation of ossification [PMID 15269709]
   directly positively regulates (+) step 2 (ACVR2B activin receptor activity, type II) [biological aspect of ancestor: GO_REF:0000033]

2. activin receptor activity, type II, enabled by ACVR2B [direct assay: PMID 8395525]
   input: ACVR1B [PMID 8622651]
   occurs in: plasma membrane [PMID 17924656]
   part of: negative regulation of ossification [GO_REF:0000024]
   directly positively regulates (+) step 3 (ACVR1B activin receptor activity, type I) [direct assay: PMID 8395525]

3. activin receptor activity, type I, enabled by ACVR1B [direct assay: PMID 9892009]
   input: SMAD2 [PMID 9892009]; SMAD3 [PMID 9892009]
   occurs in: plasma membrane [PMID 9032295]
   part of: negative regulation of ossification [PMID 22155034]
   directly positively regulates (+) step 5 (SMAD2 DNA-binding transcription activator activity, RNA polymerase II-specific) [direct assay: PMID 9892009]; step 4 (SMAD3 DNA-binding transcription activator activity, RNA polymerase II-specific) [direct assay: PMID 9892009]

4. DNA-binding transcription activator activity, RNA polymerase II-specific, enabled by SMAD3 [direct assay: PMID 24378993]
   occurs in: nucleus [PMID 21145499]
   part of: negative regulation of ossification [PMID 22155034]

5. DNA-binding transcription activator activity, RNA polymerase II-specific, enabled by SMAD2 [direct assay: PMID 31582430]
   occurs in: nucleus [PMID 16751101]
   part of: negative regulation of ossification [PMID 22155034]

Gene products: ACVR1B, ACVR2B, BMP3, SMAD2, SMAD3